Regulon: CodY regulon
Species: Bacillus subtilis subsp. subtilis str. 168
Database: RegPrecise 3
Biological process: Amino acid metabolism
Effector: Guanosine triphosphate; Branched-chain amino acids
Regulator family: CodY
Regulator locus tag: BSU16170
Regulog: CodY - Bacillales
Regulator type: Transcription factor
Size: 151 genes in 73 operons
Method: comparative genomics reconstruction; positions are relative to the first gene's start codon

Regulated operons:
- ilvB-ilvH-ilvC-leuA-leuB-leuC-leuD. Sites: ATTAATAAAAAAATT at -633 (score 4.1); AATTGTCTAATAATT at -544 (score 4.7). Genes: ilvB (BSU28310): Acetolactate synthase large subunit (EC 2.2.1.6); ilvH (BSU28300): Acetolactate synthase small subunit (EC 2.2.1.6); ilvC (BSU28290): Ketol-acid reductoisomerase (EC 1.1.1.86); leuA (BSU28280): 2-isopropylmalate synthase (EC 2.3.3.13); leuB (BSU28270): 3-isopropylmalate dehydrogenase (EC 1.1.1.85); leuC (BSU28260): 3-isopropylmalate dehydratase large subunit (EC 4.2.1.33); leuD (BSU28250): 3-isopropylmalate dehydratase small subunit (EC 4.2.1.33).
- srfAA-srfAB-comS. Site: ATTTTTCTGTAAATA at -440 (score 4.4). Genes: srfAA (BSU03480): Surfactin synthetase subunit 1; srfAB (BSU03490): Surfactin synthetase subunit 2; comS (BSU03500): Regulator of genetic competence.
- ybxG. Site: AATATTCAAATAATT at -257 (score 4.8). Genes: ybxG (BSU02060): Amino acid permease.
- acsA. Site: TATATTTTAAAAATT at -78 (score 4.6). Genes: acsA (BSU29680): Acetyl-coenzyme A synthetase (EC 6.2.1.1).
- spoVS. Site: TATTTTATAAAAATA at -186 (score 4.4). Genes: spoVS (BSU16980): Stage V sporulation protein required for dehydratation of the spore core and assembly of the coat (SpoVS).
- ackA. Site: atgTgTCtGAaAata at -182 (score 4). Genes: ackA (BSU29470): Acetate kinase (EC 2.7.2.1).
- yoyD-yodF. Site: TTTTTTCTAATAATT at -80 (score 4.4). Genes: yoyD (BSU19579): Hypothetical protein; yodF (BSU19580): SSS family solute:sodium (Na+) symporter.
- gamR. Site: TAATTTCTGAAAATT at -115 (score 4.8). Genes: gamR (BSU02370): Predicted transcriptional regulator of glucosamine utilization, GntR family.
- frlB-frlO-yurN-yurM-frlD. Site: AAATTTCAGAAAATA at -100 (score 4.8). Genes: frlB (BSU32610): Fructoselysine 6-phosphate deglycase (EC 3.5.-.-); frlO (BSU32600): Putative fructoselysine ABC transporter, periplasmic ligand binding protein; yurN (BSU32590): Putative fructoselysine ABC transporter, permease; yurM (BSU32580): Putative fructoselysine ABC transporter, permease; frlD (BSU32570): Fructoselysine kinase.
- nasD-nasE-nasF. Site: ATTTTTCATAAAATT at -121 (score 4.8). Genes: nasD (BSU03300): Nitrite reductase [NAD(P)H] large subunit (EC 1.7.1.4); nasE (BSU03290): Nitrite reductase [NAD(P)H] small subunit (EC 1.7.1.4); nasF (BSU03280): Uroporphyrinogen-III methyltransferase (EC 2.1.1.107) / Uroporphyrinogen-III synthase (EC 4.2.1.75).
- yhaA. Site: AATATTCAGACTTTT at -57 (score 4.4). Genes: yhaA (BSU10070): N-acyl-L-amino acid amidohydrolase (EC 3.5.1.14).
- yjnA. Site: AAAATTCAAAAAATT at -84 (score 4.7). Genes: yjnA (BSU12400): Putative integral membrane protein.
- yjcL. Site: AATTTTCTAACAATA at -29 (score 4.7). Genes: yjcL (BSU11900): Putative integral membrane protein.
- amhX. Site: ATTATTCTGAATAGT at -116 (score 4.3). Genes: amhX (BSU03010): Amidohydrolase amhX (EC 3.5.1.-).
- ispA. Site: AATATTTTGAAGATT at -147 (score 4.5). Genes: ispA (BSU13190): S8 family serine protease precursor (EC 3.4.21.-).
- cotR. Site: ATTTTTCAAACAATT at -218 (score 4.7). Genes: cotR (BSU34530): Putative sporulation hydrolase (EC=3.1.1.-).
- yppF. Site: AATTTTTTAAAAACA at -76 (score 4.3). Genes: yppF (BSU22260): Hypothetical protein.
- citR. Site: AATATTTAAAAAATA at -68 (score 4.6). Genes: citR (BSU09430): Transcriptional regulator of citrate synthase, LysR family.
- metE2. Site: AATATTAAGATAATT at -225 (score 4.7). Genes: metE2 (BSU38950): Methionine synthase II (cobalamin-independent).
- braB. Sites: TATTATCTGACAATT at -59 (score 4.7); AATTGACAGAATATT at -44 (score 4.6). Genes: braB (BSU29600): Branched-chain amino acid transport system carrier protein.
- ylmA. Site: AGTTTTATGAAAATT at -52 (score 4.7). Genes: ylmA (BSU15340): Putative ABC transporter, ATP-binding protein.
- yhdG-yhdH. Site: ATTTTTCTAACAATT at -181 (score 4.7). Genes: yhdG (BSU09460): Amino acid permease; yhdH (BSU09470): Putative sodium-dependent transporter.
- rocR. Site: AATATTAAGAAAATA at -34 (score 4.7). Genes: rocR (BSU40350): Transcriptional activator of arginine utilization, Fis family.
- ytkC. Site: ATTTTTCTGAAAAAT at -82 (score 4.9). Genes: ytkC (BSU30640): Hypothetical membrane protein.
- ybgE. Sites: AATATTCTGAAATTT at -118 (score 4.9); AATATTTAAACAATT at -38 (score 4.6). Genes: ybgE (BSU02390): Branched-chain amino acid aminotransferase (EC 2.6.1.42).
- nupN-nupO-nupP-nupQ. Site: TATTATCAGAAAATT at -102 (score 4.9). Genes: nupN (BSU31540): Guanosine ABC transport system, substrate-binding component; nupO (BSU31550): Guanosine ABC transport system, ATP-binding protein; nupP (BSU31560): Guanosine ABC transport system, permease component Ia (FIG025991) / Unspecified monosaccharide ABC transport system, permease component Ib (FIG143636); nupQ (BSU31570): Guanosine ABC transport system, permease component 2.
- yocR. Site: AATTTTCTGAATAAT at -141 (score 5). Genes: yocR (BSU19340): Putative sodium-dependent transporter.
- yocS. Site: ATTATTCAGAAAATT at -92 (score 5). Genes: yocS (BSU19350): Sodium-dependent transporter.
- yhdT. Site: AAAAGTCTAAAAATT at -200 (score 4.4). Genes: yhdT (BSU09590): Hemolysins and related proteins containing CBS domains.
- glnQ-glnH-glnM-glnP. Site: AATTTTCAGAAAAGT at -60 (score 5). Genes: glnQ (BSU27430): Glutamine transport ATP-binding protein GlnQ (TC 3.A.1.3.2); glnH (BSU27440): Glutamine-binding protein; glnM (BSU27450): Glutamine transport system permease protein GlnM (TC 3.A.1.3.2); glnP (BSU27460): Glutamine transport system permease protein GlnP (TC 3.A.1.3.2).
- cueR. Site: AAAAATTTGAAAATT at -139 (score 4.4). Genes: cueR (BSU09560): Transcriptional regulator, MerR family.
- ureA-ureB-ureC. Site: AATTTTTTAAATATT at -890 (score 4.9). Genes: ureA (BSU36660): Urease gamma subunit (EC 3.5.1.5); ureB (BSU36650): Urease beta subunit (EC 3.5.1.5); ureC (BSU36640): Urease alpha subunit (EC 3.5.1.5).
- kinE-ogt. Site: AATTTTCTGAAATTT at -90 (score 5.1). Genes: kinE (BSU13530): Sporulation kinase E; ogt (BSU13540): Methylated-DNA--protein-cysteine methyltransferase (EC 2.1.1.63).
- kapD. Site: TATTTTTAGAAAATG at -90 (score 4.4). Genes: kapD (BSU31470): KapD, inhibitor of KinA pathway to sporulation.
- hpr. Site: ATTTATTAAAAAATT at -90 (score 4.4). Genes: hpr (BSU09990): Transcriptional repressor of sporulation and extracellular protein, MarR family.
- hom-thrC-thrB. Site: AATAATTAGAAAATA at -183 (score 4.5). Genes: hom (BSU32260): Homoserine dehydrogenase (EC 1.1.1.3); thrC (BSU32250): Threonine synthase (EC 4.2.3.1); thrB (BSU32240): Homoserine kinase (EC 2.7.1.39).
- opuBA-opuBB-opuBC-opuBD. Site: AATTGTCTGAAAAAT at -65 (score 4.9). Genes: opuBA (BSU33730): Choline ABC transport system, ATP-binding protein OpuBA; opuBB (BSU33720): Choline ABC transport system, permease protein OpuBB; opuBC (BSU33710): Choline ABC transport system, choline-binding protein OpuBC; opuBD (BSU33700): Choline ABC transport system, permease protein OpuBD.
- opuCA-opuCB-opuCC-opuCD. Site: ACTTTTCAGAAAATT at -42 (score 5). Genes: opuCA (BSU33830): Osmotically activated L-carnitine/choline ABC transporter, ATP-binding protein OpuCA; opuCB (BSU33820): Osmotically activated L-carnitine/choline ABC transporter, permease protein OpuCB; opuCC (BSU33810): Osmotically activated L-carnitine/choline ABC transporter, substrate-binding protein OpuCC; opuCD (BSU33800): Osmotically activated L-carnitine/choline ABC transporter, permease protein OpuCD.
- mcpC. Sites: AATTTTCAGTAAATA at -98 (score 4.8); TATTTTTTGATTATT at -62 (score 4.5). Genes: mcpC (BSU13950): Methyl-accepting chemotaxis protein McpC.
- gatC-gatA-gatB. Site: AATATTCAGAAAAAT at -172 (score 5). Genes: gatC (BSU06670): Aspartyl-tRNA(Asn) amidotransferase subunit C (EC 6.3.5.6) @ Glutamyl-tRNA(Gln) amidotransferase subunit C (EC 6.3.5.7); gatA (BSU06680): Aspartyl-tRNA(Asn) amidotransferase subunit A (EC 6.3.5.6) @ Glutamyl-tRNA(Gln) amidotransferase subunit A (EC 6.3.5.7); gatB (BSU06690): Aspartyl-tRNA(Asn) amidotransferase subunit B (EC 6.3.5.6) @ Glutamyl-tRNA(Gln) amidotransferase subunit B (EC 6.3.5.7).
- comK. Site: AATTTTTAGACAACT at -225 (score 4.5). Genes: comK (BSU10420): Competence transcription factor.
- sspO-sspP. Site: AATTTTCTCACAATT at -170 (score 4.7). Genes: sspO (BSU17990): Small, acid-soluble spore protein O; sspP (BSU17980): Small, acid-soluble spore protein P.
- citA. Site: TATTTTTTAAATATT at -55 (score 4.6). Genes: citA (BSU09440): Citrate synthase (si) (EC 2.3.3.1).
- murQ-murR-ybbF-amiE-nagZ-ybbC. Sites: AAATTTCAAAAATTT at -95 (score 4.4); AATATACTGAATATT at -48 (score 4.6). Genes: murQ (BSU01700): N-acetylmuramic acid 6-phosphate etherase (EC 4.2.-.-); murR (BSU01690): Transcriptional regulator of muropeptide rescue pathway operon, RpiR family; ybbF (BSU01680): PTS system, IIB component (EC 2.7.1.69) / PTS system, IIC component (EC 2.7.1.69); amiE (BSU01670): Amidase of hydrolyzes the N-acetylmuramyl- L-Ala bond of MurNAc peptides; nagZ (BSU01660): Beta--N-acetylglucosaminidase; ybbC (BSU01650): Hypothetical protein.
- yuxJ-pbpD-yuxK. Site: CATTTTCTAAAAATA at -135 (score 4.4). Genes: yuxJ (BSU31480): MFS family major facilitator transporter; pbpD (BSU31490): Multimodular transpeptidase-transglycosylase (EC 2.4.1.129) (EC 3.4.-.-); yuxK (BSU31500): Possible thiol-disulphide dehydrogenase.
- gabP. Site: AATTATCATAATATT at -48 (score 4.7). Genes: gabP (BSU06310): Gamma-aminobutyrate (GABA) permease.
- dppA-dppB-dppC-dppD-dppE. Site: ATTTGTTAGAATATT at -43 (score 4.5). Genes: dppA (BSU12920): D-aminopeptidase (EC 3.4.11.-); dppB (BSU12930): Dipeptide transport system permease protein DppB (TC 3.A.1.5.2); dppC (BSU12940): Dipeptide transport system permease protein DppC (TC 3.A.1.5.2); dppD (BSU12950): Dipeptide transport ATP-binding protein DppD (TC 3.A.1.5.2); dppE (BSU12960): Dipeptide-binding ABC transporter, periplasmic substrate-binding component (TC 3.A.1.5.2).
- spoVG. Site: TTTTTTCAAAAAATA at -98 (score 4.4). Genes: spoVG (BSU00490): Stage V sporulation protein G required for spore cortex synthesis.
- opuE. Site: ATTTTTCTGAATATT at -256 (score 5). Genes: opuE (BSU06660): Sodium/proline symporter.
- oppA-oppB-oppC-oppD-oppF. Site: AATAATCAGAAAAGA at -116 (score 4.3). Genes: oppA (BSU11430): Oligopeptide ABC transporter, periplasmic oligopeptide-binding protein OppA (TC 3.A.1.5.1); oppB (BSU11440): Oligopeptide transport system permease protein OppB (TC 3.A.1.5.1); oppC (BSU11450): Oligopeptide transport system permease protein OppC (TC 3.A.1.5.1); oppD (BSU11460): Oligopeptide transport ATP-binding protein OppD (TC 3.A.1.5.1); oppF (BSU11470): Oligopeptide transport ATP-binding protein OppF (TC 3.A.1.5.1).
- ycjH-yjcG-yjcF. Site: AAATTTCTAATAATT at -73 (score 4.6). Genes: ycjH (BSU11860): Putative acetyl esterase YjcH (EC 3.1.1.-); yjcG (BSU11850): RNA ligase/cyclic nucleotide phosphodiesterase; yjcF (BSU11840): GNAT family acetyltransferase YjcF.
- ilvA. Site: TATTTTTTGAATATT at -68 (score 4.8). Genes: ilvA (BSU21770): Threonine dehydratase biosynthetic (EC 4.3.1.19).
- spoIIQ. Site: TATTTTCAGAAAAGT at -44 (score 4.8). Genes: spoIIQ (BSU36550): Stage II sporulation protein related to metaloproteases (SpoIIQ).
- ilvD. Site: AATAAACTGAAAATT at -64 (score 4.5). Genes: ilvD (BSU21870): Dihydroxy-acid dehydratase (EC 4.2.1.9).
- serA. Site: AATTATCAGATATTT at -44 (score 4.5). Genes: serA (BSU23070): D-3-phosphoglycerate dehydrogenase (EC 1.1.1.95).
- acuA-acuB-acuC. Site: AATTTTTAAAATATA at -97 (score 4.6). Genes: acuA (BSU29690): Acetyltransferase AcuA, acetyl-CoA synthetase inhibitor; acuB (BSU29700): Component of the acetoin degradation regulation pathway; acuC (BSU29710): NAD-independent protein deacetylase AcuC.
- phoB. Site: ATTTTTCTGAAAAAT at -156 (score 4.9). Genes: phoB (BSU09410): Alkaline phosphatase (EC 3.1.3.1).
- bacA-bacB-bacC-bacD-bacE-mtnE. Site: AATTTACTTAAAATT at -36 (score 4.7). Genes: bacA (BSU37740): Prephenate dehydratase (EC 4.2.1.51); bacB (BSU37730): Bacilysin biosynthesis protein BacB; bacC (BSU37720): Bacilysin biosynthesis oxidoreductase BacC; bacD (BSU37710): Alanine-anticapsin ligase BacD; bacE (BSU37700): Bacilysin exporter protein BacE; mtnE (BSU37690): Aspartate aminotransferase (EC 2.6.1.1).
- citB. Site: AATTGTGAGAAAATT at -72 (score 4.7). Genes: citB (BSU18000): Aconitate hydratase (EC 4.2.1.3) @ 2-methylisocitrate dehydratase (EC 4.2.1.99).
- citZ-icd-mdh. Site: AAATGTCTGATTATT at -224 (score 4.3). Genes: citZ (BSU29140): Citrate synthase (si) (EC 2.3.3.1); icd (BSU29130): Isocitrate dehydrogenase [NADP] (EC 1.1.1.42); mdh (BSU29120): Malate dehydrogenase (EC 1.1.1.37).
- yuaF-yuaG. Site: ATTTGTCTTAAAATT at -96 (score 4.6). Genes: yuaF (BSU31020): Hypothetical membrane protein; yuaG (BSU31010): Uncharacterized protein YuaG.
- yuaE. Site: AATTTTAAGACAAAT at -86 (score 4.6). Genes: yuaE (BSU31030): Hypothetical protein.
- yusZ. Site: TATTGTATAAAAATT at -83 (score 4.4). Genes: yusZ (BSU32980): Oxidoreductase, short-chain dehydrogenase/reductase (EC 1.1.1.-).
- yhjC-yhjB. Site: TAATTTCAGACAATT at -159 (score 4.5). Genes: yhjC (BSU10460): Hypothetical protein; yhjB (BSU10450): Na+/solute symporter.
- rok. Site: CATTTTCAGAAAATA at -134 (score 4.6). Genes: rok (BSU14240): ComK repressor.
- adeC. Site: TATTATCAGAATATA at -118 (score 4.5). Genes: adeC (BSU14520): Adenine deaminase (EC 3.5.4.2).
- slp. Site: AATTATATAACAATT at -95 (score 4.4). Genes: slp (BSU14620): Peptidoglycan-associated protein.
- iscS-thiI. Sites: AATATTCTGTCAATT at -165 (score 4.6); AATTGTCAGATAATA at -150 (score 4.7). Genes: iscS (BSU29590): Cysteine desulfurase (EC 2.8.1.7); thiI (BSU29580): Thiamine biosynthesis protein ThiI.
- metI-metC. Sites: AATTATTAGAAATTT at -297 (score 4.6); AACAATCAGAAAATT at -214 (score 4.3). Genes: metI (BSU11870): Cystathionine gamma-synthase (EC 2.5.1.48); metC (BSU11880): Cystathionine beta-lyase (EC 4.4.1.8).
- hutP-hutH-hutU-hutI-hutG-hutM. Site: AGTTATCAGAATTTT at -25 (score 4.1). Genes: hutP (BSU39340): Hut operon positive regulatory protein; hutH (BSU39350): Histidine ammonia-lyase (EC 4.3.1.3); hutU (BSU39360): Urocanate hydratase (EC 4.2.1.49); hutI (BSU39370): Imidazolonepropionase (EC 3.5.2.7); hutG (BSU39380): Formiminoglutamase (EC 3.5.3.8); hutM (BSU39390): Histidine permease.
- putB-putC-putP-putR. Sites: AATAATCAGAATCTT at -106 (score 4.1); TATTTTGAGAATATT at -89 (score 4.5). Genes: putB (BSU03200): Proline dehydrogenase (EC 1.5.99.8) (Proline oxidase); putC (BSU03210): Delta-1-pyrroline-5-carboxylate dehydrogenase (EC 1.5.1.12); putP (BSU03220): Proline/sodium symporter (TC 2.A.21.2.1); putR (BSU03230): Transcriptional regulator of proline utilization.
- yuiA-yuiB-yuiC. Site: TATTATCAGAAAATT at -36 (score 4.9). Genes: yuiA (BSU32090): Conserved hypothetical protein; yuiB (BSU32080): Hypothetical membrane protein; yuiC (BSU32070): Cell wall-binding protein.
- rocD-rocE-rocF. Site: TATTTTCTTAATATT at -221 (score 4.7). Genes: rocD (BSU40340): Ornithine aminotransferase (EC 2.6.1.13); rocE (BSU40330): Arginine permease RocE; rocF (BSU40320): Arginase (EC 3.5.3.1).
